A compound

[Properties]
Formula: C20H30O
Exact mass: 286.2297
Mol weight: 286.45

[Reactions]
ent-Cassa-12,15-dien-2beta-ol + [Reduced NADPH---hemoprotein reductase] + Oxygen <=> this compound + [Oxidized NADPH---hemoprotein reductase] + 2 H2O (R11983, EC 1.14.14.69)
this compound + [Reduced NADPH---hemoprotein reductase] + Oxygen <=> ent-3beta-Hydroxycassa-12,15-dien-2-one + [Oxidized NADPH---hemoprotein reductase] + H2O (R11984, EC 1.14.14.69)

Name of this compound: ent-Cassa-12,15-dien-2-one
KEGG compound C21828
